MNXR164006: phosphorylated butenolide synthase

Reaction: a soluble [acyl-carrier protein] + 2-oxo-3-(phosphooxy)propyl 8-methyl-3-oxononanoate = an 8-methyl-3-oxononanoyl-[acp] + dihydroxyacetone phosphate
Mass and charge balanced.
Compounds:
- a soluble [acyl-carrier protein] (MNXM740695; metacycM:ACP), C14H25N3O8PS*2, charge -1, SMILES [*]N[C@@H](COP(=O)([O-])OCC(C)(C)[C@@H](O)C(=O)NCCC(=O)NCCS)C([*])=O
- 2-oxo-3-(phosphooxy)propyl 8-methyl-3-oxononanoate (MNXM818418; chebi:233602), C13H21O8P, charge -2, SMILES CC(C)CCCCC(=O)CC(=O)OCC(=O)COP(=O)([O-])[O-]
- an 8-methyl-3-oxononanoyl-[acp] (MNXM743774; metacycM:8-methyl-3-oxononanoyl-ACP), C24H41N3O10PS*2, charge -1, SMILES [*]N[C@@H](COP(=O)([O-])OCC(C)(C)[C@@H](O)C(=O)NCCC(=O)NCCSC(=O)CC(=O)CCCCC(C)C)C([*])=O
- dihydroxyacetone phosphate (MNXM77; chebi:57642), C3H5O6P, charge -2, SMILES O=C(CO)COP(=O)([O-])[O-]
EC numbers: 2.3.1.277 (phosphorylated butenolide synthase)

The same reaction in each source database:
- MetaCyc RXN-18614: an 8-methyl-3-oxononanoyl-[acp] + glycerone phosphate => 2-oxo-3-(phosphooxy)propyl 8-methyl-3-oxononanoate + a soluble [acyl-carrier protein]
